Left side:
- chlorate (outside): CHEBI:49709; formula ClO3, charge -1; SMILES [O-][Cl+2]([O-])[O-]
- 2 x Na(+) [sodium(1+)] (outside): CHEBI:29101; formula Na, charge 1; SMILES [Na+]
Right side:
- chlorate (inside): CHEBI:49709; formula ClO3, charge -1; SMILES [O-][Cl+2]([O-])[O-]
- 2 x Na(+) [sodium(1+)] (inside): CHEBI:29101; formula Na, charge 1; SMILES [Na+]
Reaction SMILES (left to right): O=Cl(=O)[O-].[Na+].[Na+]>>O=Cl(=O)[O-].[Na+].[Na+]
Status: approved, transport across a membrane, chemically balanced.

Enzymes curated in Swiss-Prot (3 proteins, 3 organisms):
- Homo sapiens (Human): SLC5A5, Sodium/iodide cotransporter (Q92911; experimental; PMID:12488351)
- Rattus norvegicus (Rat): Slc5a5, Sodium/iodide cotransporter (Q63008; experimental; PMID:36517601, PMID:9341168)
- Mus musculus (Mouse): Slc5a5, Sodium/iodide cotransporter (Q99PN0; by similarity)

Literature: PMID:9341168

These participants make up RHEA:71211: chlorate(out) + 2 Na(+)(out) = chlorate(in) + 2 Na(+)(in)
